G protein complex (CACNA1A, GNB1, GNG2)

Organism: Homo sapiens

Subunits:
Voltage-dependent P/Q-type calcium channel subunit alpha-1A (CACNA1A, UniProt O00555). Voltage-sensitive calcium channels (VSCC) mediate the entry of calcium ions into excitable cells and are also involved in a variety of calcium-dependent processes, including muscle contraction, hormone or neurotransmitter release, gene expression, cell motility, cell division and cell death. The isoform alpha-1A gives rise to P and/or Q-type calcium currents. P/Q-type calcium channels belong to the 'high-voltage activated' (HVA) group and are blocked by the funnel toxin (Ftx) and by the omega-agatoxin- IVA (omega-Aga-IVA). They are however insensitive to dihydropyridines (DHP), and omega-conotoxin-GVIA (omega-CTx-GVIA)
Guanine nucleotide-binding protein G(I)/G(S)/G(T) subunit beta-1 (GNB1, UniProt P62873). Guanine nucleotide-binding proteins (G proteins) are involved as a modulator or transducer in various transmembrane signaling systems. The beta and gamma chains are required for the GTPase activity, for replacement of GDP by GTP, and for G protein-effector interaction.
Gγ (GNG2, UniProt P59768). Guanine nucleotide-binding protein G(I)/G(S)/G(O) subunit gamma-2 is a guanine nucleotide-binding proteins (G protein) involved as a modulator or transducer in various transmembrane signaling systems. The beta and gamma chains are required for the GTPase activity, for replacement of GDP by GTP, and for G protein- effector interaction